# Endothelial AP-1 Adaptor complex, sigma1a variant
Organism: Mus musculus
Complex Portal accession: CPX-5144
Also called: AP-1 complex; AP-1B complex; AP-1 complex, sigma1a variant; Adaptor protein complex 1
Assembly: Heterotetramer

Adaptor complex that links clathrin to the membrane surface of trans-Golgi network vesicles and is involved in basolateral transport and the polarized sorting of vesicle in epithelial cells.

Properties: Member of the adaptor protein (AP) complex family, which includes AP-1, AP-2, AP-3, AP-4 and AP-5 complex. All AP complexes are made of four different types of adaptin chains: one small sigma chain; one medium mu chain; and two large chains, a beta and gamma in AP-1, alpha in AP-2, delta in AP-3, epsilon in AP-4 and zeta in AP-5. AP complexes also share similar structure, constituted of an 90 x 70 x 70 A globular core or head flanked by two approximately 30 A globular appendages or ears. The stalk or hinge that joins the head to the ears is thought to be flexible because the disposition of the ears with respect to the head can vary.

Gene Ontology: vesicle-mediated transport (GO:0016192); basolateral protein secretion (GO:0110010); AP-1 adaptor complex (GO:0030121); trans-Golgi network membrane (GO:0032588); clathrin binding (GO:0030276); cargo adaptor activity (GO:0140312)

Components:
- Ap1b1 (AP-1 complex subunit beta-1, UniProt O35643), 1 copy
- Ap1g1 (AP-1 complex subunit gamma-1, UniProt P22892), 1 copy
- Ap1s1 (AP-1 complex subunit sigma-1A, UniProt P61967), 1 copy
- Ap1m2 (AP-1 complex subunit mu-2, UniProt Q9WVP1), 1 copy

Evidence: biological system reconstruction evidence based on inference from background scientific knowledge used in manual assertion (ECO:0005547)
References: PMID 25387275, PMID 23247405, PMID 10611976, PMID 27057418